Data on one enzyme class from the literature (BRENDA) (part 2 of 4)
Reaction: ATP + 1-phosphatidyl-1D-myo-inositol 4-phosphate = ADP + 1-phosphatidyl-1D-myo-inositol 4,5-bisphosphate
Reaction and mechanism in Mus musculus: ATP + 1-phosphatidyl-1D-myo-inositol 4-phosphate = ADP + 1-phosphatidyl-1D-myo-inositol 4,5-bisphosphate (an activation loop spanning the catalytic domain is responsible for determination of both substrate specificity and subcellular targeting) [Oude Weernink 2004]
Natural substrates and products in Mus musculus: ATP + 1-phosphatidyl-1D-myo-inositol 4-phosphate -> ADP + 1-phosphatidyl-1D-myo-inositol 4,5-bisphosphate (in addition to regulating early steps in endocytosis, the enzyme acts through 1-phosphatidyl-1D-myo-inositol 4,5-bisphosphate to regulate endosomal trafficking and/or fusion) [Galiano 2002]; ATP + 1-phosphatidyl-1D-myo-inositol 4-phosphate -> ADP + 1-phosphatidyl-1D-myo-inositol 4,5-bisphosphate (enzyme type 1beta is essential for epidermal growth factor receptor-mediated endocytosis) [Barbieri 2001]; ATP + 1-phosphatidyl-1D-myo-inositol 4-phosphate -> ADP + 1-phosphatidyl-1D-myo-inositol 4,5-bisphosphate (PIPKIalpha activity is involved in the actin remodeling that is a prerequisite for efficient phagocytosis. PIPKIalpha appears to contribute to the transient changes in 1-phosphatidyl-1D-myo-inositol 4,5-bisphosphate levels that are associated with, and likely required for, the recruitment and regulation of actin-modulating proteins) [Coppolino 2002]; ATP + 1-phosphatidyl-1D-myo-inositol 4-phosphate -> ADP + 1-phosphatidyl-1D-myo-inositol 4,5-bisphosphate (PIP-5kina-alpha functions as a downstream effector for RhoA/ROCK to couple lysophosphatidic acid signaling to neurite retraction presumably through its product phosphatidylinositol 4,5-bisphosphate) [Yamazaki 2002]; ATP + 1-phosphatidyl-1D-myo-inositol 4-phosphate -> ADP + 1-phosphatidyl-1D-myo-inositol 4,5-bisphosphate (PIP 5-kinase alpha is a critical mediator of thrombin- and Rac-dependent actin assembly) [Tolias 2000]; ATP + 1-phosphatidyl-1D-myo-inositol 4-phosphate -> ADP + 1-phosphatidyl-1D-myo-inositol 4,5-bisphosphate (the activity of the enzyme is regulated by the reversible balance between cAMP-dependent protein kinase-dependent phosphorylation and protein phosphatase 1-dependent dephosphorylation) [Park 2001]; ATP + 1-phosphatidyl-1D-myo-inositol 4-phosphate -> ADP + 1-phosphatidyl-1D-myo-inositol 4,5-bisphosphate (the enzyme plays an essential role during neurite retraction in response to a number of diverse stimuli) [van Horck 2002]; ATP + 1-phosphatidyl-1D-myo-inositol 4-phosphate -> ADP + 1-phosphatidyl-1D-myo-inositol 4,5-bisphosphate (product: 1-phosphatidyl-1D-myo-inositol 4,5-bisphosphate has several important physiologic functions, overview) [Kanaho 2003]; enzyme is important in cell signaling and cell shaping, overview, the enzyme is essential for regulation of neurite modeling, ARF6-dependent enzyme activation plays an important role in signal transduction of membrane ruffling formation through 1-phosphatidyl-1D-myo-inositol 4,5-bisphosphate [Kanaho 2003]
Natural substrates and products in Mus musculus: ATP + 1-phosphatidyl-1D-myo-inositol 4-phosphate -> ADP + 1-phosphatidyl-1D-myo-inositol 4,5-bisphosphate (1-phosphatidyl-1D-myo-inositol 4,5-bisphosphate is an important lipid in several cellular processes e.g. in actin cytoskeleton regulation and membrane trafficking) [Arioka 2004]; ATP + 1-phosphatidyl-1D-myo-inositol 4-phosphate -> ADP + 1-phosphatidyl-1D-myo-inositol 4,5-bisphosphate (1-phosphatidyl-1D-myo-inositol 4,5-bisphosphate is an important membrane lipid in several cellular processes e.g. in actin cytoskeleton regulation and membrane trafficking, in signaling of membrane receptors, for ion channel activity, and in gene expression and cell survival, overview) [Oude Weernink 2004]; subcellular localization and activity of isozymes are regulated by membrane receptors, by phosphorylation, and by small GTPases of the Rho and Arf families, detailed phosphoinositide metabolism, overview [Oude Weernink 2004]; ATP + 1-phosphatidyl-1D-myo-inositol 4-phosphate -> ADP + 1-phosphatidyl-1D-myo-inositol 4,5-bisphosphate (1-phosphatidyl-1D-myo-inositol 4,5-bisphosphate, especially produced by isozyme beta, is required for constitutive endocytosis of transferrin receptors via clathrin-coated pits, and probably also for the regulation thereof) [Padron 2003]; ATP + 1-phosphatidyl-1D-myo-inositol 4-phosphate -> ADP + 1-phosphatidyl-1D-myo-inositol 4,5-bisphosphate (the enzyme activity is regulated by Arf6 activation) [Wong 2003]; 1-phosphatidyl-1D-myo-inositol 4,5-bisphosphate production by the enzyme, presence of Arf6, and binding of the bacterial invasin protein to beta1 integrin receptors are required for the small GTPase Rac1-dependent pathway, which is activated for efficient entry of the bacterium Yersinia pseudotuberculosis, into mammalian cells, overview [Wong 2003]; ATP + 1-phosphatidyl-1D-myo-inositol 4-phosphate -> ADP + 1-phosphatidyl-1D-myo-inositol 4,5-bisphosphate [Shulga 2012, Noda 2012, Sakagami 2014, Hara 2013, Yamazaki 2013, Nguyen 2017, Khrongyut 2019]
Substrates and products in Mus musculus: ATP + 1-phosphatidyl-1D-myo-inositol 4-phosphate -> ADP + 1-phosphatidyl-1D-myo-inositol 4,5-bisphosphate [Galiano 2002, Barbieri 2001, Coppolino 2002, Yamazaki 2002, Tolias 2000, Kanaho 2003, Arioka 2004, Oude Weernink 2004, Padron 2003, Wong 2003, Perez-Mansilla 2006, Halstead 2006, Nakano-Kobayashi 2007, Giudici 2006, Jarquin-Pardo 2007, Gong 2005]; ATP + dipalmitoyl phosphatidylinositol 4-phosphate -> ADP + dipalmitoylphosphatidylinositol 4,5-bisphosphate [Jarquin-Pardo 2007]; ATP + 1,2-dipalmitoyl phosphatidyl-1D-myo-inositol 4,5-bisphosphate -> ADP + 1,2-dipalmitoyl phosphatidyl-1D-myo-inositol 4,5-bisphosphate [Shulga 2012]; ATP + 1-stearoyl-2-arachidonoyl phosphatidyl-1D-myo-inositol 4-phosphate -> ADP + 1-stearoyl-2-arachidonoyl phosphatidyl-1D-myo-inositol 4,5-bisphosphate [Shulga 2012]; ATP + 1-stearoyl-2-oleoyl phosphatidyl-1D-myo-inositol 4-phosphate -> ADP + 1-stearoyl-2-oleoyl phosphatidyl-1D-myo-inositol 4,5-bisphosphate [Shulga 2012]
Cofactors in Mus musculus: ATP [Kanaho 2003, Arioka 2004, Oude Weernink 2004, Padron 2003, Wong 2003, Perez-Mansilla 2006, Halstead 2006, Nakano-Kobayashi 2007, Giudici 2006, Jarquin-Pardo 2007, Gong 2005, Shulga 2012, Noda 2012]
Metals and ions in Mus musculus: Mg2+ [Kanaho 2003, Arioka 2004, Oude Weernink 2004, Padron 2003, Wong 2003]; Mg2+ (required) [Shulga 2012, Noda 2012]
Activators (+) in Mus musculus: small G protein ARF (ARF activation absolutely requires the presence of phosphatidic acid, which cannot be substituted by phosphatidylserine, phosphatidylethanolamine, or lysophosphatidic acid, but by competitive phosphatidylcholine, reconstitution of the recombinant either isozyme alpha, beta, or gamma with recombinant class II and III ARFs, ARF5 and ARF6, respectively, as well as myristoylated class I ARF in presence of GTPgammaS or GDP, and phosphatidic acid activates the isozymes) [Kanaho 2003]; small G protein RHO (activates the enzyme in neurits, crucial in cell shapig together with the enzyme, overview) [Kanaho 2003]; phosphatidic acid (activation) [Arioka 2004]; small GTPase ARF/phosphatidic acid (regulation of isozyme gamma) [Arioka 2004]; lysophosphatidic acid (mechanism overview) [Oude Weernink 2004]; small GTPase Arf (involved in membrane receptor-mediated regulation, acts via effectors, mechanism overview) [Oude Weernink 2004]; small GTPase Rho (involved in membrane receptor-mediated regulation, acts via effectors, mechanism overview) [Oude Weernink 2004]; Arf6 (activates the enzyme via binding of small GTPase Rac1, regulatory function, mutant Arf6 N121I is defective for nucleotide binding, mutant Q67L is similarly active as the wild-type Arf6) [Wong 2003]; ADP-ribosylation factor 1 (0.001 mM) [Perez-Mansilla 2006]; ADP-ribosylation factor 6 (0.001 mM) [Perez-Mansilla 2006]; beta2 adaptin (the beta2 subunit of beta2 adaptin binds to the C-terminal tail of PIP5Kgamma661 and causes activation of the enzyme) [Nakano-Kobayashi 2007]; not affected by 1-butanol [Jarquin-Pardo 2007]; phosphatidic acid (0.14 mM, potent activator, the enzyme is unable to produce 1-phosphatidyl-1D-myo-inositol 4,5-bisphosphate unless phosphatidic acid is bound) [Jarquin-Pardo 2007]; Triton X-100 (optimal phosphatidic acid-stimulation of type I PIP5K activity occurs in the presence of Triton X-100) [Jarquin-Pardo 2007]; 1,2-diarachidonoyl phosphatidic acid [Shulga 2012]; 1,2-dilinoleoyl phosphatidic acid [Shulga 2012]; 1,2-dioleoyl phosphatidic acid [Shulga 2012]; 1-arachidoyl-2-arachidonoyl phosphatidic acid [Shulga 2012]; 1-stearoyl-2-arachidonoyl phosphatidic acid [Shulga 2012]; 1-stearoyl-2-oleoyl phosphatidic acid [Shulga 2012]; PIP5K activation depends on the acyl chain composition of both substrate and activator [Shulga 2012]; phosphatidic acid [Shulga 2012]
Inhibitors (-) in Mus musculus: H2O2 (the enzyme is inhibited after 20 min incubation with 0.6 mM H2O2) [Halstead 2006]; not inhibited by SP600125, SB203580, ZVAD-fmk, wortmannin or LY294002 [Halstead 2006]
KM in Mus musculus: 1.6 mM for 1-stearoyl-2-oleoyl phosphatidyl-1D-myo-inositol 4-phosphate (isozyme PIP5Kgamma, pH 7.5, temperature not specified in the publication) [Shulga 2012]; 2.8 mM for 1-stearoyl-2-oleoyl phosphatidyl-1D-myo-inositol 4-phosphate (isozyme PIP5Kalpha, pH 7.5, temperature not specified in the publication) [Shulga 2012]; 3.7 mM for 1-stearoyl-2-oleoyl phosphatidyl-1D-myo-inositol 4-phosphate (isozyme PIP5Kbeta, pH 7.5, temperature not specified in the publication) [Shulga 2012]; 4.9 mM for 1-stearoyl-2-arachidonoyl phosphatidyl-1D-myo-inositol 4-phosphate (isozyme PIP5Kbeta, pH 7.5, temperature not specified in the publication) [Shulga 2012]; 15 mM for 1-stearoyl-2-arachidonoyl phosphatidyl-1D-myo-inositol 4-phosphate (isozyme PIP5Kgamma, pH 7.5, temperature not specified in the publication) [Shulga 2012]; 16 mM for 1-stearoyl-2-arachidonoyl phosphatidyl-1D-myo-inositol 4-phosphate (isozyme PIP5Kalpha, pH 7.5, temperature not specified in the publication) [Shulga 2012]
Function in Mus musculus: malfunction (enzyme knockoout mutants are infertile, phenotypes, overview. Flagella of sperm from isozyme Pip5k1a knockout mutant and even more of Pip5k1a/Pip5k1b double-knockout mutant mice remarkably undergo morphological changes and impairment, whereas Pip5k1b-knockout mutant sperm is morphologically normal. F-actin organization in the seminiferous epithelium is disrupted by the loss of PIP5K1A and PIP5K1B) [Hasegawa 2012]; physiological function (the lipid kinase phosphatidylinositol 4-phosphate 5-kinase produces a versatile signaling phospholipid, phosphatidylinositol 4,5-bisphosphate, isozymes PIP5K1A and PIP5K1B may coordinately and/or redundantly function in the maintenance of sperm number and morphology during spermatogenesis) [Hasegawa 2012]; malfunction (isozyme PIP5Kalpha knockdown reduces 1-phosphatidyl-1D-myo-inositol 4,5-bisphosphate levels and disrupts Toll/IL-1 receptor domain-containing adaptor protein membrane targeting by lipopolysaccharide. Isozyme PIP5Kalpha shRNA-15 knockdown cells are less effective inducing iNOS protein expression and nitric oxide production after lipopolysaccharide stimulation overnight and for 24 h, respectively, compared with control cells) [Nguyen 2013]; metabolism (phosphorylation of 1-phosphatidyl-1D-myo-inositol 4-phosphate by the type I PI 4-phosphate 5-kinase (PIP5K) family members including PIP5Kalpha, PIP5Kbeta, and PIP5Kgamma isoforms is the major pathway of 1-phosphatidyl-1D-myo-inositol 4,5-bisphosphate synthesis in mammalian cells) [Nguyen 2013]; physiological function (1-phosphatidyl-1D-myo-inositol 4,5-bisphosphate regulates many critical cellular events and mediates plasma membrane localization of the Toll/IL-1 receptor domain-containing adaptor protein (TIRAP), required for the MyD88-dependent Toll-like receptor 4 signaling pathway. Phosphatidylinositol 4-phosphate 5-kinase alpha facilitates toll-like receptor 4-mediated microglial inflammation through regulation of the toll/interleukin-1 receptor domain-containing adaptor protein location) [Nguyen 2013]; malfunction (overexpression of PIPKalpha inhibits axon elongation via KIF2A in N1E-115 neuroblastoma cells) [Noda 2012]; identification of the binding domain for His6-tagged KIF2A and GST-tagged PIPKalpha interaction, overview [Noda 2012]; physiological function (isozyme phosphatidylinositol 4-phosphate 5-kinase alpha, PIPKalpha, regulates neuronal microtubule depolymerase kinesin, KIF2A and suppresses elongation of axon branches, unique PIPK-mediated KIF2A-dependent mechanism controlling microtubule dynamics in neuronal development, overview. Murine PIPKalpha as a negative regulator of neurite formation in N1E-115 neuroblastoma cells and early-stage hippocampal neurons) [Noda 2012]
Function in Mus musculus: malfunction (enzyme knockdown affects the recruitment of talin and focal adhesion kinase to the plasma membrane) [Hara 2013]; physiological function (the enzyme plays an essential role in neuronal migration, possibly through recruitment of adhesion components to the plasma membrane) [Hara 2013]; physiological function (the enzyme negatively regulates axon elongation and growth cone size and is involved in the cellular signaling pathway for Sema3A-triggered repulsion in dorsal root ganglion neurons) [Yamazaki 2013]; malfunction (isoform PIP5Kalpha knockdown of BV-2 cells significantly suppresses lipoteichoic acid-induced activation of toll-like receptor 2 downstream signaling, including the production of proinflammatory cytokines and phosphorylation of nuclear factor-kappaB, JNK, and p38 MAP kinase. Besides, isoform PIP5Kalpha knockdown inhibits phagocytic uptake of Escherichia coli particles and autophagy-related vesicle formation triggered by lipoteichoic acid) [Nguyen 2017]; physiological function (phosphatidylinositol 4-phosphate 5-kinase alpha contributes to toll-like receptor 2-mediated immune responses in microglial cells stimulated with lipoteichoic acid) [Nguyen 2017]
Expression in Mus musculus: up-regulated (treatment of BV-2 microglial cells with lipoteichoic acid increases isoform PIP5Kalpha expression in BV-2 and primary microglial cells, but not in primary cultures from Toll-like receptor 2-deficient mice) [Nguyen 2017]
Localisation in Mus musculus: cytoplasm [Coppolino 2002]; cytosol [Kanaho 2003, Wong 2003]; plasma membrane (translocation to the plasma membrane of isozyme alpha is dependent on ARF6 and EGF) [Kanaho 2003]; plasma membrane (type I isozyme gamma, the highly conserved central kinase domain KHD is necessary and sufficient for plasma membrane localization, with the C-termnal Arg-Lys dibasic sequence being responsible for plasma membrane targeting) [Arioka 2004]; plasma membrane [Wong 2003, Halstead 2006, Giudici 2006, Khrongyut 2019]; synaptic vesicle [Nakano-Kobayashi 2007]; membrane [Jarquin-Pardo 2007]; vesicle [Gong 2005]; plasma membrane (upon overexpression in CCD cells, enzyme localizes exclusively in apical plasma membrane) [Weixel 2007]; plasma membrane (phosphatidylinositol 4-phosphate 5-kinase Igamma_v6 splice variant) [Xia 2011]; membrane (isozyme PIP5Kalpha) [Shulga 2012]; nucleus (isozyme PIP5Kalpha) [Shulga 2012]; neurite (co-localization of KIF2A and PIPKalpha at the tips of neurites) [Noda 2012]; plasma membrane (KIF2A and PIPKalpha bind near the plasma membrane) [Noda 2012]; microvillus [Khrongyut 2019]
Source tissue in Mus musculus: hematopoietic cell line [Coppolino 2002]; N1E-115 cell (neuroblastoma) [Yamazaki 2002]; NIH-3T3 cell [Park 2001]; N1E-115 cell [van Horck 2002]; fibroblast [Kanaho 2003, Jarquin-Pardo 2007]; N1E-115 cell (neuroblastoma cell) [Kanaho 2003]; neuroblastoma cell [Kanaho 2003]; blood platelet [Oude Weernink 2004]; brain [Oude Weernink 2004, Nakano-Kobayashi 2007, Noda 2012, Khrongyut 2019]; erythrocyte [Oude Weernink 2004]; hippocampus [Nakano-Kobayashi 2007]; neuron [Nakano-Kobayashi 2007, Gong 2005, Noda 2012, Yamazaki 2013]; adrenal gland [Gong 2005]; brain (in situ hybridisation of phosphatidylinositol 4-phosphate 5-kinase Igamma_v6 splice variant, which is not a major brain variant) [Xia 2011]; PIP5KIgamma_v6 tissue expression pattern, overview [Xia 2011]; pituitary gland (phosphatidylinositol 4-phosphate 5-kinase Igamma_v6 splice variant) [Xia 2011]; sperm [Hasegawa 2012]; spermatocyte [Hasegawa 2012]; muscle cell [Shulga 2012]; BV-2 cell (isozymes type I PIP5Kalpha, PIP5Kbeta, and PIP5Kgamma are all expressed in BV-2 microglial cells) [Nguyen 2013]; microglial cell (isozymes type I PIP5Kalpha, PIP5Kbeta, and PIP5Kgamma are all expressed in BV-2 microglial cells) [Nguyen 2013]; retina [Sakagami 2014]; cerebral cortex [Hara 2013]; glial cell [Hara 2013]; neuroblast [Hara 2013]; BV-2 cell [Nguyen 2017]; microglia [Nguyen 2017]; parotid gland (highest expression) [Khrongyut 2019]; salivary gland [Khrongyut 2019]; sublingual gland [Khrongyut 2019]; submandibular gland (lowest expression) [Khrongyut 2019]
Post-translational modification in Mus musculus: phosphoprotein (the enzyme is negatively regulated by, besides other mechanisms, phosphorylation, autophosphorylation is enhanced by phosphatidylinositol, isozyme alpha is phosphorylated by cAMP-dependent protein kinase at serine 214, Ca2+ induces dephosphorylation of isozyme gamma at serine 264, phosphorylation by 9,11-dideoxy-9alpha,11alpha-methanoepoxyprostaglandin U46619 is inhibited by genistein in platelets, tyrosine phosphorylation by focal adhesion kinase of isozyme gamma brain splice variant associated to the FERM domain of talin in brain) [Oude Weernink 2004]
Variants in Mus musculus: D309N (greatly reduced kinase activity towards 1-phosphatidyl-1D-myo-inositol 4-phosphate) [Coppolino 2002]; D309N/R427Q (greatly reduced kinase activity towards 1-phosphatidyl-1D-myo-inositol 4-phosphate) [Coppolino 2002]; K181A (greatly reduced kinase activity towards 1-phosphatidyl-1D-myo-inositol 4-phosphate) [Coppolino 2002]; R427Q (greatly reduced kinase activity towards 1-phosphatidyl-1D-myo-inositol 4-phosphate) [Coppolino 2002]; D266A (site-directed mtagenesis, mutation of the putative ATP and 1-phosphatidyl-1D-myo-inositol 4-phosphate binding site, cells form extremely extended bipolar neurits even in presence of serum, failed to interfere with cell flattening and neurite extension) [Kanaho 2003]; construction of N-terminal deletion mutants DELTA68, DELTA 72, and DELTA74 are still localized to the plasma membrane, while the N-terminal deletion mutants DELTA82, DELTA 97 are mislocated to the cytosol, construction of C-terminal deletion mutant DELTA446 is still localized to the plasma membrane, while the N-terminal deletion mutant DELTA444 is mislocated to the cytosol, mutant fusion protein DELTA68-DELTA444 localizes to the plasma membrane [Arioka 2004]; D227A (site-directed muatgenesis, inactive mutant) [Wong 2003]; D316K (no activity) [Giudici 2006]; K138A (no activity) [Giudici 2006]; D203A (catalytically inactive. Expression in Xenopus laevis oocyte has no effect on epithelial sodium channel activity) [Weixel 2007]; D227A (catalytically inactive. Expression in Xenopus laevis oocyte has no effect on epithelial sodium channel activity) [Weixel 2007]; expression of phosphatidylinositol 4-phosphate 5-kinase alpha in Xenopus laevis oocytes decreases epithelial sodium channel currents by 80%, entirely due to a decrease in cell surface epithelial sodium channel levels. Expression of catalytically inactive mutants has no effect on epithelial sodium channel activity. Knock-down of phosphatidylinositol 4-phosphate 5-kinase alpha with isoform-specific siRNA results in a 4fold enhancement of epithelial sodium channel activity [Weixel 2007]; D253A (mutant lacking kinase activity. Overexpression compromises uropod formation and rear retraction during chemotaxis) [Lokuta 2007]; construction of single knockout mutants of isozymes Pip5k1a and Pip5k1b, and double knockout mutants [Hasegawa 2012]; D322A (isozyme PIP5Kalpha mutant that shows reduced activity compared to the wild-type enzyme) [Shulga 2012]; L202I (the mutations of PIP5Kalpha decreases the substrate affinity and the enzyme efficiency for 1-stearoyl-2-arachidonoyl phosphatidylinositol-4-phosphate compared to the wild-type enzyme) [Shulga 2012]
Variants in Mus musculus: L210I (the mutations of PIP5Kalpha decreases the substrate affinity and the enzyme efficiency for 1-stearoyl-2-arachidonoyl phosphatidylinositol-4-phosphate compared to the wild-type enzyme) [Shulga 2012]; construction of PIP5Kalpha knockdown BV-2 cells by shRNA [Nguyen 2013]; R332H (YFP-tagged tubby mutant) [Nguyen 2013]; knockdown of isozyme PIPKalpha in neurites [Noda 2012]
Subunits in Mus musculus: the enzyme possesses a central so-called kinase core domain containing the activation loop which is responsible for substrate specificity and subcellular targeting of the enzyme [Kanaho 2003]; x * 68000, isozymes alpha or beta, x * 90000, isozyme gamma [Oude Weernink 2004]; 2 dimerization domains may be involved in subcellular targeting in isozyme beta [Oude Weernink 2004]; x * 90000, SDS-PAGE [Sakagami 2014]; x * 65000, SDS-PAGE [Khrongyut 2019]
Molecular weight in Mus musculus: 68000 Da (x * 68000, isozymes alpha or beta, x * 90000, isozyme gamma) [Oude Weernink 2004]; 90000 Da (x * 68000, isozymes alpha or beta, x * 90000, isozyme gamma) [Oude Weernink 2004]; 90000 Da (x * 90000, SDS-PAGE) [Sakagami 2014]
pH optimum in Mus musculus: 7.5 (assay at) [Shulga 2012]
Cloning in Mus musculus: expression of mutant enzymes K181A, D309N, D309N/R429Q and R427Q in Escherichia coli, expression of mutant enzymes in human MG-63 osteosarcoma cells [Coppolino 2002]; overexpression of mutant D266A in N1E-115 cells, expression of isozyme alpha in COS-7 cells, expression of isozyme alpha in Escherichia coli [Kanaho 2003]; functional complementation of a yeast Mss4-1 mutant strain YOC808 by the wild-type isozyme gamma and the deletion mutants localizing to the plasma membrane, while the deletion mutants localized to the cytosol cannot support yeast cell growth, expression of wild-type and mutant type I HA-tagged or EGFP-tagged isozymes gamma in Neuro 2A cells and in COS-1 cells [Arioka 2004]; overexpression of isozymes alpha, beta, and gamma in HeLa cells, overexpression of isozymes alpha, beta, and gamma in CV-1 cells: isozymes alpha and beta are active, the latter shows the highest activity, isozyme gamma is not active, small interference RNA inhibition of isozyme beta expression also reduces expression of isozyme alpha, but increased expression of isozyme gamma, with a 50% loss in activity, reduction of isozyme alpha expression increases expression of isozymes beta and gamma and leaves the 1-phosphatidyl-1D-myo-inositol 4,5-bisphosphate synthesis level unaltered, inhibition of isozyme gamma increases expression of isozymes alpha and beta, overview, expression of isozyme beta increases the internalization of influenza virus hemagglutinin Y543, enzyme expression prevents the cells of disruption of their actine cytoskeleton by drugs, e.g. cytochalasin D or latrunculin, and increases the number of clathrin-coated pits [Padron 2003]; coexpression of wild-type HA-tagged isozyme alpha or HA-tagged isozyme alpha mutant D227A with HA-tagged Arf6 or HA-tagged Arf6 mutant N121I in COS-1 cells [Wong 2003]; expressed in Escherichia coli [Perez-Mansilla 2006, Nakano-Kobayashi 2007, Jarquin-Pardo 2007]; expressed in HeLa cells [Halstead 2006, Hara 2013]; expressed in HEK-293T cells [Nakano-Kobayashi 2007, Giudici 2006]; expression in COS-7 cells [Giudici 2006]; expression in Xenopus laevis oocyte [Weixel 2007]; cloning of splice variant phosphatidylinositol 4-phosphate 5-kinase Igamma_v6, expression in COS-7 cells [Xia 2011]; expression of HA-tagged PIP5K isozymes in COS-7 cells, expression of isozyme PIP5Kalpha mutant D322A [Shulga 2012]; expression of isozyme PIP5Kalpha tagged with monomeric red fluorescent protein, haemagglutinin, or FLAG in HEK-293T cells [Nguyen 2013]
Cloning in Mus musculus: overexpression of PIPKalpha in N1E-115 neuroblastoma cells, co-expression of His6-tagged KIF2A and GST-tagged PIPKalpha in Escherichia coli, binding analysis [Noda 2012]
Purification in Mus musculus: glutathione-Sepharose chromatography [Jarquin-Pardo 2007]; amylose-resin column chromatography [Khrongyut 2019]; glutathione-Sepharose column chromatography [Khrongyut 2019]

Enzyme: EC 2.7.1.68: 1-phosphatidylinositol-4-phosphate 5-kinase.
Protein in Mus musculus: studied in [Galiano 2002, Barbieri 2001, Coppolino 2002, Yamazaki 2002, Tolias 2000, Park 2001, van Horck 2002, Wong 2003, Perez-Mansilla 2006, Halstead 2006, Nakano-Kobayashi 2007, Giudici 2006, Jarquin-Pardo 2007, Gong 2005, Xia 2011, Shulga 2012, Noda 2012, Sakagami 2014, Hara 2013, Yamazaki 2013, Nguyen 2017]; 3 isozymes alpha, beta, and gamma [Kanaho 2003, Padron 2003]; type I enzymes, isozyme gamma [Arioka 2004]; enzyme form type I, 3 isozymes alpha, beta, gamma in several splicing variants [Oude Weernink 2004]; isoform phosphatidylinositol 4-phosphate 5-kinase alpha [Weixel 2007]; isoform phosphatidylinositol 4-phosphate 5-kinase type Igamma [Lokuta 2007]; isozymes PIP5K1A, PIP5K1B, and PIP5K1C [Hasegawa 2012]; Pip5k1a (P70182) (isozymes PIP5Kalpha, PIP5Kbeta, and PIP5Kgamma) [Nguyen 2013]; Pip5k1c (O70161), Pip5k1b (P70181), Pip5k1a (P70182) (Pip5k1c (O70161): isoform PIP5Kgamma; Pip5k1b (P70181): isoform PIP5Kbeta; Pip5k1a (P70182): isoform PIP5Kalpha) [Khrongyut 2019]
Names used in Mus musculus: PI(4)P 5-kinase [Kanaho 2003]; phosphatidylinositol 5-kinase gamma [Arioka 2004]; PIP5Kgamma [Arioka 2004]; phosphatidylinositol 4-phosphate 5-kinase [Oude Weernink 2004, Perez-Mansilla 2006, Hasegawa 2012, Khrongyut 2019]; PIP5K type I [Oude Weernink 2004]; PIP5KI [Oude Weernink 2004, Padron 2003]; phosphatidylinositol phosphate 5-kinase Ibeta [Padron 2003]; phosphoinositol-4-phosphate-5-kinase [Wong 2003]; PIP5K [Wong 2003, Hasegawa 2012, Shulga 2012, Nguyen 2013]; PtdIns4P5K [Perez-Mansilla 2006]; PIP5Kalpha [Halstead 2006, Nguyen 2013]; phosphatidylinositol 4-phosphate 5-kinase gamma661 [Nakano-Kobayashi 2007]; PIP5Kgamma661 [Nakano-Kobayashi 2007]; PIPkinIgamma93 [Giudici 2006]; type Igamma phosphatidylinositol 4-phosphate 5-kinase [Giudici 2006]; phosphatidylinositol 4-phosphate 5-kinase-Ibeta [Jarquin-Pardo 2007]; PIP5K-Ib [Jarquin-Pardo 2007]; phosphatidylinositol phosphate kinase type I gamma [Gong 2005]; phosphatidylinositol-4-phosphate 5-kinase [Gong 2005, Shulga 2012]; PIPK1gamma-87 [Gong 2005]; phosphatidylinositol 4-phosphate 5-kinase Igamma_v6 [Xia 2011]; PIP5KIgamma_v6 [Xia 2011]; phosphatidylinositol 4-phosphate 5-kinase alpha [Nguyen 2013, Noda 2012]; PI 4-phosphate 5-kinase [Nguyen 2013]; type I PI 4-phosphate 5-kinase [Nguyen 2013]; PIPKalpha [Noda 2012]; PIP5KI gamma [Sakagami 2014]; type I phosphatidylinositol 4-phosphate 5-kinase gamma [Sakagami 2014, Hara 2013]; PIP5KIgamma [Hara 2013]; phosphatidylinositol 4-phosphate 5-kinase beta [Yamazaki 2013]; PIP5Kbeta [Yamazaki 2013]; phosphatidylinositol 4-phosphate 5-kinase alpha (isoform) [Nguyen 2017]; PIP5Kalpha (isoform) [Nguyen 2017, Khrongyut 2019]; PIP5Kbeta (isoform) [Khrongyut 2019]; PIP5Kgamma (isoform) [Khrongyut 2019]

References:
[Galiano 2002] Galiano, F.J.; Ulug, E.T.; Davis, J.N. Overexpression of murine phosphatidylinositol 4-phosphate 5-kinase type Ibeta disrupts a phosphatidylinositol 4,5 bisphosphate regulated endosomal pathway (2002), J. Cell. Biochem., 85, 131-145.
[Barbieri 2001] Barbieri, M.A.; Heath, C.M.; Peters, E.M.; Wells, A.; Davis, J.N.; Stahl, P.D. Phosphatidylinositol-4-phosphate 5-kinase-1beta is essential for epidermal growth factor receptor-mediated endocytosis (2001), J. Biol. Chem., 276, 47212-47216.
[Coppolino 2002] Coppolino, M.G.; Dierckman, R.; Loijens, J.; Collins, R.F.; Pouladi, M.; Jongstra-Bilen, J.; Schreiber, A.D.; Trimble, W.S.; Anderson, R.; Grinstein, S. Inhibition of phosphatidylinositol-4-phosphate 5-kinase Ialpha impairs localized actin remodeling and suppresses phagocytosis (2002), J. Biol. Chem., 277, 43849-43857.
[Yamazaki 2002] Yamazaki, M.; Miyazaki, H.; Watanabe, H.; Sasaki, T.; Maehama, T.; Frohman, M.A.; Kanaho, Y. Phosphatidylinositol 4-phosphate 5-kinase is essential for ROCK-mediated neurite remodeling (2002), J. Biol. Chem., 277, 17226-17230.
[Tolias 2000] Tolias, K.F.; Hartwig, J.H.; Ishihara, H.; Shibasaki, Y.; Cantley, L.C.; Carpenter, C.L. Type Ialpha phosphatidylinositol-4-phosphate 5-kinase mediates Rac-dependent actin assembly (2000), Curr. Biol., 10, 153-156.
[Park 2001] Park, S.J.; Itoh, T.; Takenawa, T. Phosphatidylinositol 4-phosphate 5-kinase type I is regulated through phosphorylation response by extracellular stimuli (2001), J. Biol. Chem., 276, 4781-4787.
[van Horck 2002] van Horck, F.P.; Lavazais, E.; Eickholt, B.J.; Moolenaar, W.H.; Divecha, N. Essential role of type I(alpha) phosphatidylinositol 4-phosphate 5-kinase in neurite remodeling (2002), Curr. Biol., 12, 241-245.
[Kanaho 2003] Kanaho, Y.; Miyazaki, H.; Yamazaki, M. Activation of PI(4)P 5-kinase by small G proteins (2003), Adv. Enzyme Regul., 43, 107-119.
[Arioka 2004] Arioka, M.; Nakashima, S.; Shibasaki, Y.; Kitamoto, K. Dibasic amino acid residues at the carboxy-terminal end of kinase homology domain participate in the plasma membrane localization and function of phosphatidylinositol 5-kinase gamma (2004), Biochem. Biophys. Res. Commun., 319, 456-463.
[Oude Weernink 2004] Oude Weernink, P.A.; Schmidt, M.; Jakobs, K.H. Regulation and cellular roles of phosphoinositide 5-kinases (2004), Eur. J. Pharmacol., 500, 87-99.
[Padron 2003] Padron, D.; Wang, Y.J.; Yamamoto, M.; Yin, H.; Roth, M.G. Phosphatidylinositol phosphate 5-kinase Ibeta recruits AP-2 to the plasma membrane and regulates rates of constitutive endocytosis (2003), J. Cell Biol., 162, 693-701.
[Wong 2003] Wong, K.W.; Isberg, R.R. Arf6 and phosphoinositol-4-phosphate-5-kinase activities permit bypass of the Rac1 requirement for beta1 integrin-mediated bacterial uptake (2003), J. Exp. Med., 198, 603-614.
[Perez-Mansilla 2006] Perez-Mansilla, B.; Ha, V.L.; Justin, N.; Wilkins, A.J.; Carpenter, C.L.; Thomas, G.M. The differential regulation of phosphatidylinositol 4-phosphate 5-kinases and phospholipase D1 by ADP-ribosylation factors 1 and 6 (2006), Biochim. Biophys. Acta, 1761, 1429-1442.
[Halstead 2006] Halstead, J.R.; van Rheenen, J.; Snel, M.H.; Meeuws, S.; Mohammed, S.; DSantos, C.S.; Heck, A.J.; Jalink, K.; Divecha, N. A role for PtdIns(4,5)P2 and PIP5Kalpha in regulating stress-induced apoptosis (2006), Curr. Biol., 16, 1850-1856.
[Nakano-Kobayashi 2007] Nakano-Kobayashi, A.; Yamazaki, M.; Unoki, T.; Hongu, T.; Murata, C.; Taguchi, R.; Katada, T.; Frohman, M.A.; Yokozeki, T.; Kanaho, Y. Role of activation of PIP5Kgamma661 by AP-2 complex in synaptic vesicle endocytosis (2007), EMBO J., 26, 1105-1116.
[Giudici 2006] Giudici, M.L.; Lee, K.; Lim, R.; Irvine, R.F. The intracellular localisation and mobility of Type Igamma phosphatidylinositol 4P 5-kinase splice variants (2006), FEBS Lett., 580, 6933-6937.
[Jarquin-Pardo 2007] Jarquin-Pardo, M.; Fitzpatrick, A.; Galiano, F.J.; First, E.A.; Davis, J.N. Phosphatidic acid regulates the affinity of the murine phosphatidylinositol 4-phosphate 5-kinase-Ibeta for phosphatidylinositol-4-phosphate (2007), J. Cell. Biochem., 100, 112-128.
[Gong 2005] Gong, L.W.; Di Paolo, G.; Diaz, E.; Cestra, G.; Diaz, M.E.; Lindau, M.; De Camilli, P.; Toomre, D. Phosphatidylinositol phosphate kinase type I gamma regulates dynamics of large dense-core vesicle fusion (2005), Proc. Natl. Acad. Sci. USA, 102, 5204-5209.
[Weixel 2007] Weixel, K.M.; Edinger, R.S.; Kester, L.; Guerriero, C.J.; Wang, H.; Fang, L.; Kleyman, T.R.; Welling, P.A.; Weisz, O.A.; Johnson, J.P. Phosphatidylinositol 4-phosphate 5-kinase reduces cell surface expression of the epithelial sodium channel (ENaC) in cultured collecting duct cells (2007), J. Biol. Chem., 282, 36534-36542.
[Lokuta 2007] Lokuta, M.A.; Senetar, M.A.; Bennin, D.A.; Nuzzi, P.A.; Chan, K.T.; Ott, V.L.; Huttenlocher, A. Type Igamma PIP kinase is a novel uropod component that regulates rear retraction during neutrophil chemotaxis (2007), Mol. Biol. Cell, 18, 5069-5080.
[Xia 2011] Xia, Y.; Irvine, R.F.; Giudici, M.L. Phosphatidylinositol 4-phosphate 5-kinase Igamma_v6, a new splice variant found in rodents and humans (2011), Biochem. Biophys. Res. Commun., 411, 416-420.
[Hasegawa 2012] Hasegawa, H.; Noguchi, J.; Yamashita, M.; Okada, R.; Sugimoto, R.; Furuya, M.; Unoki, T.; Funakoshi, Y.; Baba, T.; Kanaho, Y. Phosphatidylinositol 4-phosphate 5-kinase is indispensable for mouse spermatogenesis (2012), Biol. Reprod., 86:136, 1-12.
[Shulga 2012] Shulga, Y.V.; Anderson, R.A.; Topham, M.K.; Epand, R.M. Phosphatidylinositol-4-phosphate 5-kinase isoforms exhibit acyl chain selectivity for both substrate and lipid activator (2012), J. Biol. Chem., 287, 35953-35963.
[Nguyen 2013] Nguyen, T.T.; Kim, Y.M.; Kim, T.D.; Le, O.T.; Kim, J.J.; Kang, H.C.; Hasegawa, H.; Kanaho, Y.; Jou, I.; Lee, S.Y. Phosphatidylinositol 4-phosphate 5-kinase alpha facilitates toll-like receptor 4-mediated microglial inflammation through regulation of the toll/interleukin-1 receptor domain-containing adaptor protein (TIRAP) location (2013), J. Biol. Chem., 288, 5645-5659.
[Noda 2012] Noda, Y.; Niwa, S.; Homma, N.; Fukuda, H.; Imajo-Ohmi, S.; Hirokawa, N. Phosphatidylinositol 4-phosphate 5-kinase alpha (PIPKalpha) regulates neuronal microtubule depolymerase kinesin, KIF2A and suppresses elongation of axon branches (2012), Proc. Natl. Acad. Sci. USA, 109, 1725-1730.
[Sakagami 2014] Sakagami, H.; Katsumata, O.; Hara, Y.; Tamaki, H.; Fukaya, M. Preferential localization of type I phosphatidylinositol 4-phosphate 5-kinase gamma at the periactive zone of mouse photoreceptor ribbon synapses (2014), Brain Res., 1586, 23-33.
[Hara 2013] Hara, Y.; Fukaya, M.; Tamaki, H.; Sakagami, H. Type I phosphatidylinositol 4-phosphate 5-kinase gamma is required for neuronal migration in the mouse developing cerebral cortex (2013), Eur. J. Neurosci., 38, 2659-2671.
[Yamazaki 2013] Yamazaki, M.; Yamauchi, Y.; Goshima, Y.; Kanaho, Y. Phosphatidylinositol 4-phosphate 5-kinase beta regulates growth cone morphology and semaphorin 3A-triggered growth cone collapse in mouse dorsal root ganglion neurons (2013), Neurosci. Lett., 547, 59-64.
[Nguyen 2017] Nguyen, T.T.N.; Seo, E.; Choi, J.; Le, O.T.T.; Kim, J.Y.; Jou, I.; Lee, S.Y. Phosphatidylinositol 4-phosphate 5-kinase alpha contributes to toll-like receptor 2-mediated immune responses in microglial cells stimulated with lipoteichoic acid (2017), Cell. Signal., 38, 159-170 .
[Khrongyut 2019] Khrongyut, S.; Rawangwong, A.; Pidsaya, A.; Sakagami, H.; Kondo, H.; Hipkaeo, W. Localization of phosphatidylinositol 4-phosphate 5-kinase (PIP5K) alpha, beta, gamma in the three major salivary glands in situ of mice and their response to beta-adrenoceptor stimulation (2019), J. Anat., 234, 502-514 .